apoprotein [acyl carrier protein] (cpd29672) in ModelSEED biochemistry

formula HOR, charge 0

BiGG apoACP

Formed in:
- H2O + ACP <=> 2 H+ + Phosphopantetheine + apoprotein [acyl carrier protein] (rxn30542)
Consumed in:
- CoA + apoprotein [acyl carrier protein] <=> Adenosine 3-5-bisphosphate + ACP (rxn29984, EC 2.7.8.7)